Postn (MGI:MGI:1926321)
Organism: Mus musculus
Type: Gene Ontology causal activity model

Annotated activities:
- Postn acts causally upstream of or within regulation of Notch signaling pathway [mutant phenotype: PMID 19723774]
- Postn acts causally upstream of or within tissue development (results in development of periodontal ligament) [mutant phenotype: PMID 16314533]
- Postn acts causally upstream of or within extracellular matrix organization (occurs in heart valve) [mutant phenotype: PMID 16314533]
Other statements:
- Postn (located in extracellular matrix (part of skeletal muscle)) [direct assay: PMID 24563484]